MNXR167163: photosystem II

Reaction: 2 a plastoquinol + O2 = 2 a plastoquinone + 4 hnu + 2 H2O
Not balanced or not checked.
EC numbers: 1.10.3.9 (photosystem II)

The same reaction in each source database:
- Rhea 36359: 2 a plastoquinone + 4 hnu + 2 H2O = 2 a plastoquinol + O2
